# FdsR - Comamonadaceae

Organism: Comamonadaceae
Source: RegPrecise 3
Regulator type: Transcription factor
Regulation mode: repressor (activator)
Genomes: Methylibium petroleiphilum PM1 (4 genes); Variovorax paradoxus S110 (6 genes)
Most common sites: ATATGCGCTGAAGCGCCGAA, TTCGGCGCTTCAGCGCATAT, TTCGGCTTTCCAAAGCATAT, ATATGCTTTGGAAAGCCGAA

Regulated gene orthologs, most conserved first:
- fdsR (Formate dehydrogenase transcriptional regulator FdsR, ModE family): 2 of 2 genomes (Mpe_A3707, Vapar_3016)
- fdsG (NAD-dependent formate dehydrogenase (EC 1.2.1.2), gamma subunit): 2 of 2 genomes (Mpe_A3708, Vapar_3017)
- fdsB (NAD-dependent formate dehydrogenase (EC 1.2.1.2), beta subunit): 2 of 2 genomes (Mpe_A3709, Vapar_3018)
- fdsA (NAD-dependent formate dehydrogenase (EC 1.2.1.2), alpha subunit): 2 of 2 genomes (Mpe_A3710, Vapar_3019)
- fdsC (NAD-dependent formate dehydrogenase (EC 1.2.1.2), accessory protein): 1 of 2 genomes (Vapar_3020)
- fdsD (NAD-dependent formate dehydrogenase (EC 1.2.1.2), delta subunit): 1 of 2 genomes (Vapar_3021)

Biological process: Formate oxydation
Effector: Formate
Regulator family: ModE
